A human signalling or metabolic network element (an asterisk marks a variant)

[Definition]
EWSR1-WT1 => (PDGFA,IL2RB,BAIAP3,TSPAN7,MLF1)

[Steps]
(1) EWSR1-WT1 (WT1*) induces expression of (PDGFA,IL2RB,BAIAP3,TSPAN7,MLF1).

[Variants]
- 7490v1 (EWSR1-WT1)  EWSR1-WT1 fusion

[Genes]
- WT1; Wilms tumor 1 (GeneID 7490)
- PDGFA; platelet derived growth factor subunit A (GeneID 5154)
- IL2RB; interleukin 2 receptor subunit beta (GeneID 3560)
- BAIAP3; BAI1 associated protein 3 (GeneID 8938)
- TSPAN7; tetraspanin 7 (GeneID 7102)
- MLF1; myeloid leukemia factor 1 (GeneID 4291)

Name of this network: EWSR1-WT1 fusion to transcriptional activation
KEGG network element N00137, Homo sapiens
Type: Variant

[Network maps]
- Transcription (cancer) (nt06240)

[Diseases]
- Desmoplastic small round cell tumor (H01985)

[References]
- Gerald WL and Haber DA. The EWS-WT1 gene fusion in desmoplastic small round cell tumor. Semin Cancer Biol 15:197-205 (2005) doi:10.1016/j.semcancer.2005.01.005
